N(6),N(6)-dimethyl-L-lysyl(20)-[histone H4] + S-adenosyl-L-methionine = N(6),N(6),N(6)-trimethyl-L-lysyl(20)-[histone H4] + S-adenosyl-L-homocysteine + H(+)
Rhea reaction RHEA:61992

Left side:
- N(6),N(6)-dimethyl-L-lysyl(20)-[histone H4]: GENERIC:15556; reactive part N(6),N(6)-dimethyl-L-lysine residue (CHEBI:61976, position 20)
- S-adenosyl-L-methionine [S-adenosyl-L-methionine zwitterion]: CHEBI:59789; formula C15H23N6O5S, charge 1; SMILES C[S+](CC[C@H]([NH3+])C(=O)[O-])C[C@H]1O[C@@H](n2cnc3c(N)ncnc32)[C@H](O)[C@@H]1O
Right side:
- N(6),N(6),N(6)-trimethyl-L-lysyl(20)-[histone H4]: GENERIC:15998; reactive part N(6),N(6),N(6)-trimethyl-L-lysine residue (CHEBI:61961, position 20)
- S-adenosyl-L-homocysteine [S-adenosyl-L-homocysteine zwitterion]: CHEBI:57856; formula C14H20N6O5S, charge 0; SMILES Nc1ncnc2c1ncn2[C@@H]1O[C@H](CSCC[C@H]([NH3+])C(=O)[O-])[C@@H](O)[C@H]1O
- H(+) [hydron]: CHEBI:15378; formula H, charge 1; SMILES [H+]
Reaction SMILES (left to right): *N[C@@H](CCCC[NH+](C)C)C(*)=O.C[S+](CC[C@H]([NH3+])C(=O)[O-])C[C@H]1O[C@@H](N2C=NC3=C2N=CN=C3N)[C@H](O)[C@@H]1O>>*N[C@@H](CCCC[N+](C)(C)C)C(*)=O.NC1=NC=NC2=C1N=CN2[C@@H]1O[C@H](CSCC[C@H]([NH3+])C(=O)[O-])[C@@H](O)[C@H]1O.[H+]
Status: approved, chemically balanced.
Cross-references: MetaCyc RXN-20615
Comment: RHEA:61992 part of RHEA:64456
Specific form of: N(6),N(6)-dimethyl-L-lysyl-[histone] + S-adenosyl-L-methionine = N(6),N(6),N(6)-trimethyl-L-lysyl-[histone] + S-adenosyl-L-homocysteine + H(+) (RHEA:21840)

Enzymes curated in Swiss-Prot (17 proteins, 10 organisms):
- Artemia parthenogenetica (Brine shrimp): SETD4, SET domain-containing protein 4 (A0A140C435; experimental; PMID:28031330)
- Caenorhabditis elegans: set-4, Histone-lysine N-methyltransferase Suv4-20 (Q09265; experimental; PMID:23028348)
- Homo sapiens (Human): KMT5B, Histone-lysine N-methyltransferase KMT5B (Q4FZB7; physiological direction left-to-right; experimental; PMID:28114273); KMT5C, Histone-lysine N-methyltransferase KMT5C (Q86Y97; physiological direction left-to-right; experimental; PMID:28114273); SETD4, SET domain-containing protein 4 (Q9NVD3; experimental; PMID:31308046)
- Mus musculus (Mouse): Setd4, SET domain-containing protein 4 (P58467; by similarity); Kmt5b, Histone-lysine N-methyltransferase KMT5B (Q3U8K7; physiological direction left-to-right; experimental; PMID:15145825, PMID:28114273); Kmt5c, Histone-lysine N-methyltransferase KMT5C (Q6Q783; physiological direction left-to-right; experimental; PMID:15145825, PMID:28114273)
- Bos taurus (Bovine): KMT5B, Histone-lysine N-methyltransferase KMT5B (Q29RP8; physiological direction left-to-right; by similarity)
- Caenorhabditis briggsae: set-4, Histone-lysine N-methyltransferase Suv4-20 (A8WTV9; by similarity)
- Danio rerio (Zebrafish) (Brachydanio rerio): kmt5b, Histone-lysine N-methyltransferase KMT5B (Q5U3H2; physiological direction left-to-right; by similarity)
- Drosophila melanogaster (Fruit fly): Hmt4-20, Histone-lysine N-methyltransferase Suv4-20 (Q9W5E0; curator inference; PMID:15145825)
- Rattus norvegicus (Rat): Kmt5b, Histone-lysine N-methyltransferase KMT5B (P0C2N5; physiological direction left-to-right; by similarity); Kmt5c, Histone-lysine N-methyltransferase KMT5C (P0C2N6; physiological direction left-to-right; by similarity)
- Xenopus laevis (African clawed frog): kmt5c, Histone-lysine N-methyltransferase KMT5C (A0JMZ4; physiological direction left-to-right; by similarity); kmt5b-b, Histone-lysine N-methyltransferase KMT5B-B (Q5RJX8; physiological direction left-to-right; by similarity); kmt5b-a, Histone-lysine N-methyltransferase KMT5B-A (Q6GP17; physiological direction left-to-right; by similarity)

Literature: PMID:15550243, PMID:28031330
